Dimethylallyl diphosphate biosynthesis in Psychrobacter cryohalolentis (strain ATCC BAA-1226 / DSM 17306 / VKM B-2378 / K5)

Class: Isoprenoid biosynthesis

Sub-pathway: dimethylallyl diphosphate from (2E)-4-hydroxy-3-methylbutenyl diphosphate
Step 1 of 1: 4-hydroxy-3-methylbut-2-enyl diphosphate reductase, gene ispH (Pcryo_2002), UniProt Q1Q974, EC 1.17.7.4
  isopentenyl diphosphate + 2 oxidized [2Fe-2S]-[ferredoxin] + H2O = (2E)-4-hydroxy-3-methylbut-2-enyl diphosphate + 2 reduced [2Fe-2S]-[ferredoxin] + 2 H(+) [RHEA:24488]
  dimethylallyl diphosphate + 2 oxidized [2Fe-2S]-[ferredoxin] + H2O = (2E)-4-hydroxy-3-methylbut-2-enyl diphosphate + 2 reduced [2Fe-2S]-[ferredoxin] + 2 H(+) [RHEA:24825]
  Cofactors: [4Fe-4S] cluster
  Evidence for the pathway: by sequence model
